5-chloro-3,4-dihydroxybenzoate (cpd22895) in ModelSEED biochemistry

formula C7H4ClO4, charge -1, mass 188.0; SMILES O=C([O-])c1cc(O)c(O)c(Cl)c1; InChIKey GGUNECQLDCNDDY-UHFFFAOYSA-M

Synonyms: 5-chloro-3,4-dihydroxybenzoic acid; 5-chloroprotocatechuate; 5-chloroprotocatehuic acid

MetaCyc CPD-11222

Formed in:
- 3,4-dichlorobenzoate-cis-4,5-diol <=> H+ + Cl- + 5-chloro-3,4-dihydroxybenzoate (rxn20902)
Consumed in:
- NADH + H+ + 5-chloro-3,4-dihydroxybenzoate => NAD + 1-carboxy-3-chloro-4,5-dihydroxycyclohexa-2,6-diene (rxn20897)
- O2 + 5-chloro-3,4-dihydroxybenzoate => H+ + 6-chloro-2-hydroxy-4-carboxymuconate-6-semialdehyde (rxn20899, EC 1.13.11.8)